DPP4 (Homo sapiens): relations recorded in Comparative Toxicogenomics Database
Pathway Commons computed the links between genes from records about chemicals. Many just mean that two genes share a chemical or a treatment in the cited papers.

DPP4 changes the state of PARP1 [PMID 15753397].
DPP4 controls expression of TOP2A.
DPP4 has its expression controlled by NOG [PMID 27188386]; TGFB1 [PMID 30165855].
DPP4 has its state changed by GSTM1 [PMID 18544910, 24687332]; NAT2 [PMID 18544910, 24687332].
DPP4 is affected by (-)-epigallocatechin 3-gallate [PMID 22079256]; 17beta-estradiol [PMID 17404688, 30165855]; 17beta-hydroxy-5alpha-androstan-3-one [PMID 29581250]; 2,3,7,8-tetrachlorodibenzodioxine [PMID 20106945, 21632981, 33387578]; 2,4,6-tribromophenol [PMID 31675489]; 2,4-dibromophenyl 2,4,6-tribromophenyl ether [PMID 31675489]; 3,4-dichloroaniline [PMID 24172598]; 5-aza-2'-deoxycytidine [PMID 17145863]; Arsenic Trioxide [PMID 26238599, 29355690]; Bisphenol B [PMID 34186270]; CGP 52608 [PMID 28238834]; Dasatinib [PMID 20579391]; L-ascorbic acid [PMID 17639512]; Manganese [PMID 17175027]; Phytolaccoside E [PMID 36460195]; Vincristine [PMID 23649840]; adenosine [PMID 16611738]; aflatoxin B1 [PMID 27153756]; alogliptin; anagliptin [PMID 31586451]; arsenic acid [PMID 29355690]; azathioprine [PMID 12806628]; benzene [PMID 17977724]; benzo[a]pyrene [PMID 27901495, 30453624]; bisphenol A [PMID 27685785, 29275510, 30903817, 31675489, 32145629, 32156529 and 5 more].
DPP4 is affected by bisphenol F [PMID 34186270]; calcitriol [PMID 26485663]; copper(II) sulfate [PMID 19549813]; cyclosporin A [PMID 19770486, 20106945, 25562108, 27989131]; dicrotophos [PMID 28302478]; diuron [PMID 24172598]; dorsomorphin [PMID 27188386]; doxorubicin [PMID 29803840]; entinostat [PMID 26272509, 27188386]; enzalutamide [PMID 29581250]; ethyl methanesulfonate [PMID 23649840]; formaldehyde [PMID 12679049, 23649840]; hydrazine; isoflavones [PMID 16365062]; lucanthone [PMID 21148553]; manganese(II) chloride [PMID 17175027]; methyl methanesulfonate [PMID 23649840]; methylisothiazolinone [PMID 31629900]; methylmercury chloride [PMID 23179753]; nickel sulfate [PMID 16780908, 22714537]; paracetamol [PMID 22230336, 29067470]; perfluorononanoic acid [PMID 32588087]; polychlorobiphenyl [PMID 21334430]; potassium chromate [PMID 22079256]; progesterone [PMID 17404688, 21540246, 21795739].
DPP4 is affected by propanal [PMID 26079696]; pyrroles [PMID 17977724]; quercetin [PMID 17639512, 21632981]; saxagliptin [PMID 20518802, 21186796, 21388136, 21711053]; sodium arsenite [PMID 22714537]; temozolomide [PMID 31758290]; tert-butyl hydroperoxide [PMID 15336504]; testosterone [PMID 33359661]; trichostatin A [PMID 26238599]; triclosan [PMID 30510588]; tris(2-butoxyethyl) phosphate [PMID 29024780]; valproic acid [PMID 23179753, 24489787, 25979313, 26238599, 29154799]; vildagliptin [PMID 17287297, 17986525, 20518802, 21388136, 21711053].
DPP4 is in a complex with RORA.